iE2348C_1286: Benzoate degradation
Organism: Escherichia coli O127:H6 str. E2348/69
1 reaction and 1 gene.

1. 3-oxoadipyl-CoA thiolase (3OXCOAT), EC 2.3.1.16, 2.3.1.174
   CoA + 3-Oxoadipyl-CoA → Acetyl-CoA + Succinyl-CoA  (cytosol)
   Genes: E2348C_RS16710